Data on one enzyme class from the literature (BRENDA)
Natural substrates and products in Arabidopsis thaliana: adenosine 3'-phosphate 5'-phosphosulfate + kaempferol 3-sulfate -> adenosine 3',5'-bisphosphate + kaempferol 3,7-bissulfate [Gidda 2006]
Substrates and products in Arabidopsis thaliana: adenosine 3'-phosphate 5'-phosphosulfate + 3-hydroxyflavone -> adenosine 3',5'-bisphosphate + 4-oxo-2-phenyl-4H-chromen-3-yl hydrogen sulfate [Gidda 2006]; adenosine 3'-phosphate 5'-phosphosulfate + 7-hydroxyflavone -> adenosine 3',5'-bisphosphate + 7-hydroxyflavone 7-sulfate [Gidda 2006]; adenosine 3'-phosphate 5'-phosphosulfate + apigenin -> adenosine 3',5'-bisphosphate + apigenin 7-sulfate [Gidda 2006]; adenosine 3'-phosphate 5'-phosphosulfate + apigenin 4'-sulfate -> adenosine 3',5'-bisphosphate + apigenin 4',7-bissulfate [Gidda 2006]; adenosine 3'-phosphate 5'-phosphosulfate + crysin -> adenosine 3',5'-bisphosphate + crysin 7-sulfate [Gidda 2006]; adenosine 3'-phosphate 5'-phosphosulfate + dihydroquercetin -> adenosine 3',5'-bisphosphate + dihydroquercetin 7-sulfate [Gidda 2006]; adenosine 3'-phosphate 5'-phosphosulfate + galangin -> adenosine 3',5'-bisphosphate + galangin 7-sulfate [Gidda 2006]; adenosine 3'-phosphate 5'-phosphosulfate + genistein -> adenosine 3',5'-bisphosphate + genistein 7-sulfate [Gidda 2006]; adenosine 3'-phosphate 5'-phosphosulfate + gossypetin -> adenosine 3',5'-bisphosphate + gossypetin 7-sulfate [Gidda 2006]; adenosine 3'-phosphate 5'-phosphosulfate + isorhamnetin -> adenosine 3',5'-bisphosphate + isorhamnetin 7-sulfate [Gidda 2006]; adenosine 3'-phosphate 5'-phosphosulfate + kaempferol -> adenosine 3',5'-bisphosphate + kaempferol 7-sulfate [Gidda 2006]; adenosine 3'-phosphate 5'-phosphosulfate + kaempferol 3-sulfate -> adenosine 3',5'-bisphosphate + kaempferol 3,7-bissulfate (best substrate) [Gidda 2006]; adenosine 3'-phosphate 5'-phosphosulfate + myricetin -> adenosine 3',5'-bisphosphate + myricetin 7-sulfate [Gidda 2006]; adenosine 3'-phosphate 5'-phosphosulfate + quercetin -> adenosine 3',5'-bisphosphate + quercetin 7-sulfate [Gidda 2006]; adenosine 3'-phosphate 5'-phosphosulfate + rhamnetin -> adenosine 3',5'-bisphosphate + ? [Gidda 2006]; substrate specificity, overview, no activity with quercetagetin, AtST3a isozyme exhibits strict specificity for position 7 of flavonoids, and accept as substrates a number of flavonols and flavone aglycones, as well as their monosulfate esters [Gidda 2006]
Activators (+) in Arabidopsis thaliana: trans-zeatin induces AtST3a enzyme expression [Gidda 2006]
KM in Arabidopsis thaliana: 0.001 mM for adenosine 3'-phosphate 5'-phosphosulfate (pH 7.5, 25°C, recombinant enzyme) [Gidda 2006]; 0.002 mM for kaempferol 3-sulfate (pH 7.5, 25°C, recombinant enzyme) [Gidda 2006]
Specific activity in Arabidopsis thaliana: 0.017 µmol/min/mg (purified recombinant enzyme, substrate kaempferol 3-sulfate) [Gidda 2006]
Source tissue in Arabidopsis thaliana: inflorescence stalk [Gidda 2006]; no expression in leaves of of 15-day-old plants, developmental expression pattern, the AtST3a transcript cannot be detected in extracts of wounded or etiolated plant material [Gidda 2006]; root (root-specific expression of AtST3a in roots of 15-day-old plants) [Gidda 2006]; seedling (ST3a is expressed at early stages of seedling development) [Gidda 2006]; silique [Gidda 2006]
pH optimum in Arabidopsis thaliana: 7.5 [Gidda 2006]
pH range in Arabidopsis thaliana: 6-10 [Gidda 2006]
Temperature optimum in Arabidopsis thaliana: 25 °C (assay at) [Gidda 2006]
Cloning in Arabidopsis thaliana: AtST3a, DNA and amino acid sequence determination and analysis, expression of the His-tagged enzyme in Escherichia coli strain XL-1 Blue [Gidda 2006]
Purification in Arabidopsis thaliana: recombinant His-tagged AtST3a from Escherichia coli strain XL-1 Blue by nickel affinity and on 3'-phosphoadenosine 5'-phosphate affinity chromatography [Gidda 2006]
Natural substrates and products in Flaveria bidentis: 3'-phosphoadenylylsulfate + quercetin 3,3'-bissulfate -> quercetin 3,3',7-trissulfate + adenosine 3',5'-bisphosphate (isoenzyme I and II) [Varin 1991]; involved in biosynthesis of polysulfated flavonols in Flaveria bidentis [Varin 1991, Varin 1988]; 3'-phosphoadenylylsulfate + quercetin 3,3'-bissulfate -> quercetin 3,3',7-trissulfate + adenosine 3',5'-bisphosphate [Varin 1988]
Substrates and products in Flaveria bidentis: 3'-phosphoadenylylsulfate + isorhamnetin 3-sulfate -> isorhamnetin 3,7-disulfate + adenosine 3',5'-bisphosphate (isoenzyme I and II) [Varin 1991]; 3'-phosphoadenylylsulfate + quercetin 3,4'-bissulfate -> quercetin 3,4',7-trissulfate + adenosine 3',5'-bisphosphate (isoenzyme I and II) [Varin 1991]; quercetin, quercetin 3-sulfate, quercetin 3'-sulfate, flavones (apigenin, luteolin), phenylpropanoids (p-coumaric, caffeic or ferulic acids) are no substrates [Varin 1991]; 3'-phosphoadenylylsulfate + isorhamnetin 3-sulfate -> isorhamnetin 3,7-disulfate + adenosine 3',5'-bisphosphate [Varin 1988]; 3'-phosphoadenylylsulfate + quercetin 3,4'-bissulfate -> quercetin 3,4',7-trissulfate + adenosine 3',5'-bisphosphate (best substrate) [Varin 1988]
Metals and ions in Flaveria bidentis: no requirement for a divalent cation at 1-10 mM [Varin 1991]
Inhibitors (-) in Flaveria bidentis: Flavonol substrate (below 0.0015 mM, inhibition) [Varin 1991]; EDTA, SH-group reagents at 1-10 mM, no inhibition [Varin 1991]
KM in Flaveria bidentis: 0.0002 mM for quercetin 3,3'-disulfate (isoenzyme II) [Varin 1991]; 0.00024 mM for quercetin 3,3'-disulfate (isoenzyme I) [Varin 1991]; 0.00033 mM for 3'-phosphoadenylylsulfate (cosubstrate quercetin 3,3'-disulfate, isoenzyme I) [Varin 1991]; 0.00046 mM for 3'-phosphoadenylylsulfate (cosubstrate quercetin 3,3'-disulfate, isoenzyme II) [Varin 1991]; 0.00026 mM for Quercetin 3,4'-disulfate [Varin 1988]; 0.00038 mM for 3'-phosphoadenylylsulfate (cosubstrate quercetin 3,4'-disulfate) [Varin 1988]
Specific activity in Flaveria bidentis: 0.00038 µmol/min/mg (isoenzyme II) [Varin 1991]; 0.00058 µmol/min/mg (isoenzyme I) [Varin 1991]
Source tissue in Flaveria bidentis: shoot tip [Varin 1991]; seed [Varin 1988]
Molecular weight in Flaveria bidentis: 35000 Da (gel filtration) [Varin 1991]; 35000 Da [Varin 1988]
pH optimum in Flaveria bidentis: 7.5 (phosphate buffer) [Varin 1991]; 7.5 [Varin 1988]
pH range in Flaveria bidentis: 6.5-8.5 (about 40-45% of maximal activity at pH 6.5 and 8.5) [Varin 1991]
pI in Flaveria bidentis: 6.3-6.8 (chromatofocusing, isoform II) [Varin 1991]; 6.5 (chromatofocusing, isoform I) [Varin 1991]
Purification in Flaveria bidentis: partial [Varin 1991]

Enzyme: EC 2.8.2.28: quercetin-3,3'-bissulfate 7-sulfotransferase.
KEGG pathways: Flavone and flavonol biosynthesis
MetaCyc pathways: quercetin sulfate biosynthesis
Protein in Arabidopsis thaliana: ecotype Col0 [Gidda 2006]
Names used in Arabidopsis thaliana: AtST3a [Gidda 2006]; flavonoid 7-sulfotransferase [Gidda 2006]; flavonol 7-ST [Gidda 2006]
Protein in Flaveria bidentis: studied in [Varin 1991, Varin 1988]
Protein in Flaveria chlorifolia: studied in [Varin 1991]

References:
[Varin 1991] Varin, L.; Ibrahim, R.K. Partial Purification and some properties of flavonol 7-sulfotransferase from flaveria bidentis (1991), Plant Physiol., 95, 1254-1258.
[Varin 1988] Varin, L. Enzymatic synthesis of sulfated flavonoids in Flaveria spp. (1988), Bull. Liaison-Groupe Polyphenols, 14, 249-257.
[Gidda 2006] Gidda, S.K.; Varin, L. Biochemical and molecular characterization of flavonoid 7-sulfotransferase from Arabidopsis thaliana (2006), Plant Physiol. Biochem., 44, 628-636.